4-chlorocatechol + O2 = 3-chloro-cis,cis-muconate + 2 H(+)
Rhea reaction RHEA:48576

Left side:
- 4-chlorocatechol: CHEBI:27772; formula C6H5ClO2, charge 0; SMILES Oc1ccc(Cl)cc1O
- O2 [dioxygen]: CHEBI:15379; formula O2, charge 0; SMILES O=O
Right side:
- 3-chloro-cis,cis-muconate [3-chloro-cis,cis-muconate(2−)]: CHEBI:17589; formula C6H3ClO4, charge -2; SMILES O=C([O-])/C=C\C(Cl)=C/C(=O)[O-]
- 2 x H(+) [hydron]: CHEBI:15378; formula H, charge 1; SMILES [H+]
Reaction SMILES (left to right): OC1=CC=C(Cl)C=C1O.O=O>>O=C([O-])/C=C\C(Cl)=C/C(=O)[O-].[H+].[H+]
Status: approved, chemically balanced.
Cross-references: MetaCyc RXN-9870; KEGG R04258
Comment: Published in: https://doi.org/10.1007/BF00409724 Pieper, D.H., Reineke, W., Engesser, KH. et al. Metabolism of 2,4-dichlorophenoxyacetic acid, 4-chloro-2-methylphenoxyacetic acid and 2-methylphenoxyacetic acid by Alcaligenes eutrophus JMP 134. Arch. Microbiol. 150, 95–102 (1988).

Enzymes curated in Swiss-Prot (1 proteins, 1 organisms):
- Rhodococcus opacus (Nocardia opaca): clcA, 4-chlorocatechol 1,2-dioxygenase (O67987; experimental; PMID:7813460)

Literature: PMID:9495745, PMID:17172348
